Glycan: (Gal)4 (Glc)1 (GlcNAc)2 (LFuc)1 (Cer)1
KEGG glycan G04912

Properties:
  Mass: 1363.2 (Cer)
  Composition: (Gal)4 (Glc)1 (GlcNAc)2 (LFuc)1 (Cer)1

Cross-references:
  CCSD
  GlyTouCan: G17680DJ
  JCGGDB: JCGG-STR028593
  LipidBank: GSG1184
